Tricarboxylic acid cycle in Pseudomonas fluorescens (strain Pf0-1)

Class: Carbohydrate metabolism

Sub-pathway: succinate from succinyl-CoA (ligase route)
Step 1 of 1: Succinate--CoA ligase [ADP-forming] subunit beta, gene sucC (Pfl01_1617), UniProt Q3KFU6, EC 6.2.1.5
  succinyl-CoA + ADP + phosphate => succinate + ATP + CoA [RHEA:17661]
  succinyl-CoA + GDP + phosphate => GTP + succinate + CoA [RHEA:22120]
  Cofactors: Mg(2+)
  Evidence for the pathway: by sequence model
